# O1a-O7a:*-C7a:C1c-C1c; O1a-O7a:*-C7a:C1c-C1c
KEGG reaction class RC02055 (atom-type changes at the reaction centre, the different atoms and the matched atoms)

Substrate-product pairs
- 3-(Acyloxy)acyl group of bacterial toxin / 3-Hydroxyacyl group of bacterial toxin
- Fumonisin B1 / Aminopentol

Reactions
- 3-(Acyloxy)acyl group of bacterial toxin + 2 H2O <=> 3-Hydroxyacyl group of bacterial toxin + 2 Fatty acid (R05792)
- Fumonisin B1 + 2 H2O <=> Aminopentol + 2 Propane-1,2,3-tricarboxylate (R09674)
